Curated chemical-gene interactions, Comparative Toxicogenomics Database (part 28 of 50)
Organism: Mus musculus

- Tosylphenylalanyl Chloromethyl Ketone inhibits the reaction [the compound results in increased expression of NOS2 protein] (PMID 18449507)
- Tosylphenylalanyl Chloromethyl Ketone inhibits the reaction [manganese chloride promotes the reaction [the compound results in increased expression of NOS2 protein]] (PMID 15601679)
- Triterpenes inhibits the reaction [the compound results in increased expression of NOS2 mRNA] (PMID 25239868)
- Triterpenes inhibits the reaction [the compound results in increased expression of NOS2 protein] (PMID 25239868)
- TRPM4 protein affects the reaction [the compound results in increased expression of NOS2 protein] (PMID 27246103)
- Ursolic Acid inhibits the reaction [the compound results in increased expression of NOS2 protein] (PMID 25753845)
- Vaticanol B inhibits the reaction [the compound results in increased expression of NOS2 protein] (PMID 17475668)
- VEGFC protein inhibits the reaction [the compound results in increased expression of NOS2 protein] (PMID 33157413)
- Vinyl Chloride metabolite promotes the reaction [the compound results in increased expression of NOS2 mRNA] (PMID 26962056)
- vitisin A inhibits the reaction [the compound results in increased expression of NOS2 protein] (PMID 19135555)
- wogonin inhibits the reaction [the compound results in increased expression of NOS2 mRNA] (PMID 17570322)
- wogonin inhibits the reaction [the compound results in increased expression of NOS2 protein] (PMID 17570322)
- Wortmannin inhibits the reaction [the compound results in increased expression of NOS2 protein] (PMID 17159805)
- Wortmannin inhibits the reaction [Resveratrol inhibits the reaction [the compound results in increased expression of NOS2 mRNA]] (PMID 22952890)
- Wortmannin inhibits the reaction [Resveratrol inhibits the reaction [the compound results in increased expression of NOS2 protein]] (PMID 22952890)
- Xanthones inhibits the reaction [the compound results in increased expression of NOS2 protein] (PMID 21232528)
- Y 27632 promotes the reaction [[the compound co-treated with TNF] results in increased expression of NOS2 mRNA] (PMID 17729120)
- zinc protoporphyrin inhibits the reaction [the compound results in increased expression of NOS2 protein] (PMID 19376148)
- zinc protoporphyrin inhibits the reaction [Simvastatin inhibits the reaction [the compound results in increased expression of NOS2 protein]] (PMID 21925249)
- notoginsenoside R1 inhibits the reaction [the compound results in decreased expression of NOS3 protein] (PMID 23170834)
- NOTCH1 protein affects the reaction [the compound results in increased expression of TNF mRNA] (PMID 18449946)
- 2-(4-morpholinyl)-8-phenyl-4H-1-benzopyran-4-one inhibits the reaction [the compound results in increased expression of NOX1 mRNA] (PMID 19293636)
- Resveratrol inhibits the reaction [the compound results in increased expression of NOX1 mRNA] (PMID 19293636)
- diallyl trisulfide inhibits the reaction [[the compound co-treated with Uric Acid] results in increased expression of NOX3 mRNA] (PMID 36796188)
- diallyl trisulfide inhibits the reaction [[the compound co-treated with Uric Acid] results in increased expression of NOX3 protein] (PMID 36796188)
- [the compound co-treated with Uric Acid] results in increased expression of NOX3 mRNA (PMID 36796188)
- [the compound co-treated with Uric Acid] results in increased expression of NOX3 protein (PMID 36796188)
- coagulin-L inhibits the reaction [the compound results in increased expression of NOX4 mRNA] (PMID 27568862)
- Dexamethasone inhibits the reaction [the compound results in increased expression of NOX4 mRNA] (PMID 27568862)
- diallyl trisulfide inhibits the reaction [[the compound co-treated with Uric Acid] results in increased expression of NOX4 mRNA] (PMID 36796188)
- diallyl trisulfide inhibits the reaction [[the compound co-treated with Uric Acid] results in increased expression of NOX4 protein] (PMID 36796188)
- [the compound co-treated with Uric Acid] results in increased expression of NOX4 mRNA (PMID 36796188)
- [the compound co-treated with Uric Acid] results in increased expression of NOX4 protein (PMID 36796188)
- NOX4 protein affects the reaction [the compound results in increased expression of PKM protein] (PMID 36762617)
- NOX4 protein affects the reaction [the compound results in increased expression of TNF protein] (PMID 36762617)
- pyrazolanthrone inhibits the reaction [the compound results in increased expression of NPPB mRNA] (PMID 21873422)
- 8-oxoberberine promotes the reaction [[the compound co-treated with Galactosamine] results in increased expression of NQO1 protein] (PMID 35691465)
- [the compound co-treated with Galactosamine] results in increased expression of NQO1 protein (PMID 35691465)
- the compound inhibits the reaction [Benzo(a)pyrene results in increased activity of NQO1 protein] (PMID 25911668)
- the compound inhibits the reaction [beta-Naphthoflavone results in increased expression of NQO1 mRNA] (PMID 15627257)
- protocatechuic acid inhibits the reaction [the compound results in decreased expression of NQO1 mRNA] (PMID 36807594)
- Silymarin promotes the reaction [[the compound co-treated with Galactosamine] results in increased expression of NQO1 protein] (PMID 35691465)
- the compound promotes the reaction [triptolide results in decreased expression of NR0B2 mRNA] (PMID 30633930)
- obeticholic acid inhibits the reaction [[triptolide co-treated with the compound] results in decreased expression of NR0B2 protein] (PMID 36328986)
- [triptolide co-treated with the compound] results in decreased expression of NR0B2 protein (PMID 36328986)
- the compound inhibits the reaction [Rosiglitazone results in increased expression of NR1H3 mRNA] (PMID 22240665)
- Melatonin inhibits the reaction [the compound results in decreased expression of NR1H3 protein] (PMID 21689150)
- the compound promotes the reaction [triptolide results in decreased expression of NR1H4 mRNA] (PMID 30633930)
- NR1H4 gene mutant form promotes the reaction [the compound results in increased expression of SELP mRNA] (PMID 22135065)
- NR1H4 gene mutant form promotes the reaction [the compound results in increased expression of TNF mRNA] (PMID 22135065)
- NR1H4 results in decreased susceptibility to the compound (PMID 22135065)
- obeticholic acid inhibits the reaction [[triptolide co-treated with the compound] results in decreased expression of NR1H4 protein] (PMID 36328986)
- [triptolide co-treated with the compound] results in decreased expression of NR1H4 mRNA (PMID 36328986)
- [triptolide co-treated with the compound] results in decreased expression of NR1H4 protein (PMID 30633930, 36328986)
- Melatonin inhibits the reaction [the compound results in decreased expression of NR1I2 mRNA] (PMID 15617534)
- phenyl-N-tert-butylnitrone inhibits the reaction [the compound results in decreased expression of NR1I2 mRNA] (PMID 15976188)
- genipin inhibits the reaction [the compound results in decreased expression of NRARP mRNA] (PMID 22687549)
- [Tetrachlorodibenzodioxin co-treated with the compound] results in decreased methylation of NTRK2 gene (PMID 21212295)
- genipin inhibits the reaction [the compound results in increased expression of OAS1A mRNA] (PMID 22687549)
- methyldithiocarbamate inhibits the reaction [the compound results in increased expression of OAS1A mRNA] (PMID 24056979)
- genipin inhibits the reaction [the compound results in increased expression of OAS2 mRNA] (PMID 22687549)
- genipin inhibits the reaction [the compound results in increased expression of OASL mRNA] (PMID 22687549)
- (+)-JQ1 compound inhibits the reaction [the compound results in increased expression of OASL2 mRNA] (PMID 25890327)
- the compound promotes the reaction [OGT protein binds to RELA protein] (PMID 20737476)
- [Quercetin co-treated with the compound] results in decreased expression of ORM2 mRNA (PMID 38823456)
- genipin inhibits the reaction [the compound results in increased expression of OSMR mRNA] (PMID 22687549)
- PARG gene mutant form results in increased susceptibility to the compound (PMID 15282315)
- diphenyleneiodonium inhibits the reaction [the compound results in increased expression of PARK7 protein] (PMID 11811539)
- PARK7 gene mutant form inhibits the reaction [the compound results in increased expression of TNF mRNA] (PMID 26691871)
- PARK7 gene mutant form inhibits the reaction [the compound results in increased secretion of Dinoprostone] (PMID 26691871)
- PARK7 gene mutant form inhibits the reaction [the compound results in increased secretion of TNF protein] (PMID 26691871)
- SB 203580 promotes the reaction [PARK7 gene mutant form inhibits the reaction [the compound results in increased secretion of Dinoprostone]] (PMID 26691871)
- SB 203580 promotes the reaction [PARK7 gene mutant form inhibits the reaction [the compound results in increased secretion of TNF protein]] (PMID 26691871)
- benzyloxycarbonyl-valyl-alanyl-aspartyl-fluoromethane inhibits the reaction [[triptolide co-treated with the compound] results in increased expression of PARP1 protein modified form] (PMID 30633930)
- notoginsenoside R1 inhibits the reaction [the compound results in increased expression of PARP1 protein modified form] (PMID 23170834)
- PARP1 gene mutant form inhibits the reaction [the compound affects the localization of and results in increased activity of RELA protein] (PMID 17438151)
- PARP1 protein affects the reaction [the compound results in increased expression of TNF protein] (PMID 11818323)
- PARP1 protein affects the reaction [the compound results in increased secretion of TNF protein] (PMID 27984176)
- [triptolide co-treated with the compound] results in increased expression of PARP1 protein modified form (PMID 30633930)
- (+)-JQ1 compound inhibits the reaction [the compound results in increased expression of PARP14 mRNA] (PMID 25890327)
- PAX2 protein results in increased susceptibility to the compound (PMID 21131441)
- the compound results in decreased expression of and results in decreased activity of PAX5 protein (PMID 14600275)
- Tetrachlorodibenzodioxin inhibits the reaction [the compound results in decreased expression of and results in decreased activity of PAX5 protein] (PMID 14600275)
- Tetrachlorodibenzodioxin inhibits the reaction [the compound results in decreased expression of PAX5 mRNA] (PMID 14600275, 18483191, 19675145)
- Tetrachlorodibenzodioxin inhibits the reaction [the compound results in decreased expression of PAX5 mRNA alternative form] (PMID 18483191)
- Tetrachlorodibenzodioxin inhibits the reaction [the compound results in decreased expression of PAX5 protein] (PMID 18483191)
- the compound promotes the reaction [triptolide results in decreased expression of PCK1 mRNA] (PMID 30633930)
- triptolide promotes the reaction [the compound results in decreased expression of PCK1 mRNA] (PMID 30633930)
- Indirubin E804 inhibits the reaction [the compound results in increased expression of PCNA mRNA] (PMID 23107598)
- TLR4 gene mutant form inhibits the reaction [the compound results in increased expression of PCNA] (PMID 23000425)
- [Tetrachlorodibenzodioxin co-treated with the compound] results in increased methylation of PCNX3 gene (PMID 21212295)
- [Tetrachlorodibenzodioxin co-treated with the compound] results in decreased methylation of PCYOX1L gene (PMID 21212295)
- genipin inhibits the reaction [the compound results in increased expression of PDE4B mRNA] (PMID 22687549)
- Rolipram inhibits the reaction [the compound results in increased expression of PDE4B mRNA] (PMID 20384571)
- S-Adenosylmethionine inhibits the reaction [the compound results in increased expression of PDE4B mRNA] (PMID 21266552)
- [S-Adenosylmethionine inhibits the reaction [the compound results in increased expression of PDE4B mRNA]] which results in increased abundance of Cyclic AMP (PMID 21266552)
- [[S-Adenosylmethionine inhibits the reaction [the compound results in increased expression of PDE4B mRNA]] which results in increased abundance of Cyclic AMP] inhibits the reaction [the compound results in increased expression of TNF protein] (PMID 21266552)
- septilin inhibits the reaction [the compound results in increased expression of PDE4B mRNA] (PMID 20384571)
- [Tetrachlorodibenzodioxin co-treated with the compound] results in increased methylation of PDE6G gene (PMID 21212295)
- (+)-JQ1 compound inhibits the reaction [the compound results in increased expression of PDGFB mRNA] (PMID 25890327)
- Vaticanol B inhibits the reaction [the compound affects the localization of PDIA2 protein] (PMID 17475668)
- cinnamaldehyde inhibits the reaction [the compound results in increased phosphorylation of PDK1 protein] (PMID 20467561)
- Quercetin inhibits the reaction [the compound results in increased phosphorylation of PDPK1 protein] (PMID 23735482)
- [Tetrachlorodibenzodioxin co-treated with the compound] results in decreased methylation of PDZD2 gene (PMID 21212295)
- [the compound co-treated with Melatonin] results in increased expression of PF4 mRNA (PMID 21461237)
- [Tetrachlorodibenzodioxin co-treated with the compound] results in decreased methylation of PGM2 gene (PMID 21212295)
- genipin inhibits the reaction [the compound results in increased expression of PHF11D mRNA] (PMID 22687549)
- Dexamethasone inhibits the reaction [the compound results in decreased expression of PHKA2 mRNA] (PMID 22185406)
- Quercetin inhibits the reaction [the compound results in decreased expression of PHKA2 mRNA] (PMID 22185406)
- tocotrienol, delta inhibits the reaction [the compound results in decreased expression of PHKA2 mRNA] (PMID 22185406)
- [Tetrachlorodibenzodioxin co-treated with the compound] results in decreased expression of PHLPP mRNA (PMID 21212295)
- (+)-JQ1 compound inhibits the reaction [the compound results in increased expression of PILRB2 mRNA] (PMID 25890327)
- [Tetrachlorodibenzodioxin co-treated with the compound] results in decreased methylation of PKD1L2 gene (PMID 21212295)
- the compound results in increased phosphorylation of and affects the localization of PKM protein (PMID 38218310)
- ML-265 inhibits the reaction [the compound results in increased phosphorylation of and affects the localization of PKM protein] (PMID 38218310)
- PF-543 inhibits the reaction [the compound results in increased phosphorylation of and affects the localization of PKM protein] (PMID 38218310)
- Dexamethasone inhibits the reaction [the compound results in increased expression of PLA2G4A mRNA] (PMID 10874129)
- PLA2G4A protein affects the susceptibility to [the compound co-treated with Zymosan] (PMID 10881173)
- PLA2G4A protein promotes the reaction [[Zymosan co-treated with the compound] results in increased metabolism of Prostaglandins] (PMID 16787386)
- PLAA protein promotes the reaction [the compound results in increased abundance of Arachidonic Acid] (PMID 11094054)
- [[the compound binds to and results in increased activity of TLR4 protein] which co-treated with Tetrachlorodibenzodioxin] results in decreased expression of PLAT mRNA (PMID 21097750)
- TNF protein promotes the reaction [the compound results in increased expression of PLSCR1 mRNA] (PMID 17590392)
- PLTP affects the susceptibility to the compound (PMID 21787334)
- leptomycin B inhibits the reaction [the compound results in increased localization of PML protein] (PMID 23430110)
- [the compound co-treated with Adenosine Triphosphate] results in increased expression of PML protein (PMID 23430110)
- [the compound co-treated with aluminum sulfate] results in increased expression of PML protein (PMID 23430110)
- PML protein inhibits the reaction [the compound results in increased localization of and results in increased activity of RELA protein] (PMID 23430110)
- PML protein promotes the reaction [[the compound co-treated with Adenosine Triphosphate] results in increased abundance of Reactive Oxygen Species] (PMID 23430110)
- Uric Acid promotes the reaction [the compound results in increased expression of PML protein] (PMID 23430110)
- [Tetrachlorodibenzodioxin co-treated with the compound] results in decreased methylation of POLDIP3 gene (PMID 21212295)
- the compound inhibits the reaction [Indirubin E804 results in increased expression of POLR2K mRNA] (PMID 23107598)
- diallyl disulfide inhibits the reaction [[Ethanol co-treated with the compound] results in decreased expression of PPARA protein] (PMID 35526736)
- [Ethanol co-treated with the compound] results in decreased expression of PPARA protein (PMID 35526736)
- [GW 7647 binds to and results in increased activity of PPARA protein] inhibits the reaction [the compound results in increased abundance of Nitrites] (PMID 17891158)
- the compound inhibits the reaction [Fenofibrate results in increased expression of PPARA mRNA] (PMID 21300114)
- the compound inhibits the reaction [pirinixic acid results in increased expression of PPARA mRNA] (PMID 21300114)
- [pirinixic acid binds to and results in increased activity of PPARA protein] inhibits the reaction [the compound results in increased expression of TNF protein] (PMID 18653653)
- [Plant Extracts co-treated with the compound co-treated with Galactosamine] results in increased expression of PPARA mRNA (PMID 30236599)
- [Plant Extracts co-treated with the compound co-treated with Galactosamine] results in increased expression of PPARA protein (PMID 30236599)
- PPARA affects the reaction [the compound results in increased expression of TNF protein] (PMID 21262334)
- PPARA affects the reaction [the compound results in increased phosphorylation of RELA protein] (PMID 21262334)
- PPARA affects the reaction [the compound results in increased phosphorylation of STAT1 protein] (PMID 21262334)
- PPARA results in decreased susceptibility to the compound (PMID 21262334)
- pyrazolanthrone inhibits the reaction [the compound results in decreased expression of PPARA mRNA] (PMID 21873422)
- [Silymarin co-treated with the compound co-treated with Galactosamine] results in increased expression of PPARA mRNA (PMID 30236599)
- [Silymarin co-treated with the compound co-treated with Galactosamine] results in increased expression of PPARA protein (PMID 30236599)
- (4-(((2-(3-fluoro-4-(trifluoromethyl)phenyl)-4-methyl-1,3-thiazol-5-yl)methyl)sulfanyl)-2-methylphenoxy)acetic acid inhibits the reaction [the compound results in increased expression of PPARD mRNA] (PMID 27427494)
- 15-deoxy-delta(12,14)-prostaglandin J2 inhibits the reaction [PPARG protein affects the reaction [the compound results in increased abundance of Nitric Oxide]] (PMID 12847270)
- Benzo(a)pyrene promotes the reaction [the compound results in increased activity of PPARG protein] (PMID 27329536)
- ciglitazone inhibits the reaction [PPARG protein affects the reaction [the compound results in increased abundance of Nitric Oxide]] (PMID 12847270)
- Docosahexaenoic Acids promotes the reaction [Benzo(a)pyrene promotes the reaction [the compound results in increased activity of PPARG protein]] (PMID 27329536)
- Docosahexaenoic Acids promotes the reaction [the compound results in increased activity of PPARG protein] (PMID 27329536)
- formononetin inhibits the reaction [the compound results in decreased expression of PPARG mRNA] (PMID 39855309)
- formononetin inhibits the reaction [the compound results in decreased localization of PPARG protein] (PMID 39855309)
- GW 1929 inhibits the reaction [PPARG protein affects the reaction [the compound results in increased abundance of Nitric Oxide]] (PMID 12847270)
- hesperetin analog affects the reaction [PPARG protein affects the reaction [the compound results in increased phosphorylation of STAT1 protein]] (PMID 28428136)
- [hesperetin analog co-treated with PPARG protein] affects the reaction [the compound results in increased expression of TNF protein] (PMID 28428136)
- hesperetin analog inhibits the reaction [the compound results in decreased expression of PPARG mRNA] (PMID 28428136)
- hesperetin analog inhibits the reaction [the compound results in decreased expression of PPARG protein] (PMID 28428136)
- [Plant Extracts co-treated with the compound co-treated with Galactosamine] results in increased expression of PPARG mRNA (PMID 30236599)
- [Plant Extracts co-treated with the compound co-treated with Galactosamine] results in increased expression of PPARG protein (PMID 30236599)
- PPARG protein affects the reaction [Apigenin inhibits the reaction [the compound results in increased expression of PTGS2 mRNA]] (PMID 11343698)
- PPARG protein affects the reaction [chrysin inhibits the reaction [the compound results in increased expression of PTGS2 mRNA]] (PMID 11343698)
- PPARG protein affects the reaction [kaempferol inhibits the reaction [the compound results in increased expression of PTGS2 mRNA]] (PMID 11343698)
- PPARG protein affects the reaction [the compound results in increased abundance of Nitric Oxide] (PMID 12847270)
- PPARG protein affects the reaction [the compound results in increased expression of TNF mRNA] (PMID 28428136)
- PPARG protein affects the reaction [the compound results in increased expression of TNF protein] (PMID 28428136)
- PPARG protein affects the reaction [the compound results in increased phosphorylation of STAT1 protein] (PMID 28428136)
- [Silymarin co-treated with the compound co-treated with Galactosamine] results in increased expression of PPARG mRNA (PMID 30236599)
- [Silymarin co-treated with the compound co-treated with Galactosamine] results in increased expression of PPARG protein (PMID 30236599)
- Silymarin inhibits the reaction [the compound results in decreased expression of PPARG mRNA] (PMID 28428136)
- Silymarin inhibits the reaction [the compound results in decreased expression of PPARG protein] (PMID 28428136)
- [Ethylene Chlorohydrin co-treated with the compound] results in increased expression of PPARGC1A mRNA (PMID 31499194)
- pyrazolanthrone inhibits the reaction [the compound results in decreased expression of PPARGC1A mRNA] (PMID 21873422)
- Sirolimus inhibits the reaction [[Ethylene Chlorohydrin co-treated with the compound] results in increased expression of PPARGC1A mRNA] (PMID 31499194)
- methyldithiocarbamate promotes the reaction [the compound results in increased expression of PPP1R15B mRNA] (PMID 19339665)
- 3-(4-methylphenylsulfonyl)-2-propenenitrile inhibits the reaction [the compound results in decreased expression of PRDM1 protein] (PMID 33109608)
- RELA protein affects the reaction [the compound results in decreased expression of PRDM1 protein] (PMID 33109608)
- Tetrachlorodibenzodioxin inhibits the reaction [the compound results in increased expression of PRDM1 mRNA] (PMID 19237549, 19675145)
- Tetrachlorodibenzodioxin inhibits the reaction [the compound results in increased expression of PRDM1 protein] (PMID 19675145, 20348231)
- methyldithiocarbamate promotes the reaction [the compound results in increased expression of PRDX1 mRNA] (PMID 19339665)
- PRDX6 protein inhibits the reaction [the compound results in increased expression of and results in increased activity of and results in increased secretion of TNF protein] (PMID 21200322)
- PRDX6 protein inhibits the reaction [the compound results in increased expression of and results in increased activity of TNF protein] (PMID 21200322)
- PRDX6 protein inhibits the reaction [the compound results in increased expression of TNF mRNA] (PMID 21200322)
- PRDX6 protein inhibits the reaction [the compound results in increased secretion of TNF protein] (PMID 21200322)
- [Tetrachlorodibenzodioxin co-treated with the compound] results in decreased methylation of PRICKLE2 gene (PMID 21212295)
- [Tetrachlorodibenzodioxin co-treated with the compound] results in increased methylation of PRICKLE2 gene (PMID 21212295)
- AICA ribonucleotide inhibits the reaction [the compound results in decreased phosphorylation of PRKAA1 protein] (PMID 24465016)
- dorsomorphin inhibits the reaction [AICA ribonucleotide inhibits the reaction [the compound results in decreased phosphorylation of PRKAA1 protein]] (PMID 24465016)
- dorsomorphin inhibits the reaction [Quercetin inhibits the reaction [the compound results in decreased phosphorylation of PRKAA1 protein]] (PMID 24465016)
- the compound promotes the reaction [formononetin results in increased phosphorylation of PRKAA1 protein] (PMID 37269934)
- Quercetin inhibits the reaction [the compound results in decreased phosphorylation of PRKAA1 protein] (PMID 24465016)
- the compound promotes the reaction [formononetin results in increased phosphorylation of PRKAA2 protein] (PMID 37269934)
- [the compound co-treated with formononetin] results in increased phosphorylation of PRKACB protein (PMID 37269934)
- the compound affects the localization of and results in increased activity of PRKCA protein (PMID 16330529)
- PRKCA promotes the reaction [the compound results in increased expression of TNF protein] (PMID 22102721)
- Clopidogrel inhibits the reaction [the compound results in increased expression of PRKCB mRNA] (PMID 19172522)
- the compound affects the localization of and results in increased activity of PRKCD protein (PMID 16330529)
- the compound affects the localization of and results in increased activity of PRKCE protein (PMID 16330529)
- Dexamethasone promotes the reaction [the compound results in decreased expression of PRKG2 mRNA] (PMID 22185406)
- PRMT1 gene mutant form promotes the reaction [the compound results in increased expression of TNF mRNA] (PMID 21957146)
- PRMT2 gene mutant form promotes the reaction [the compound results in increased expression of TNF protein] (PMID 21957146)
- PRMT2 gene mutant form promotes the reaction [the compound results in increased localization of RELA protein] (PMID 21957146)
- PRMT2 gene mutant form promotes the reaction [the compound results in increased secretion of TNF protein] (PMID 21957146)
- PRMT2 results in decreased susceptibility to the compound (PMID 21957146)
- methyldithiocarbamate inhibits the reaction [the compound results in increased expression of PRNP mRNA] (PMID 19339665)
- Latex promotes the reaction [the compound results in decreased activity of PROC protein] (PMID 18938192)
- methyldithiocarbamate inhibits the reaction [the compound results in increased expression of PSMB5 mRNA] (PMID 19339665)
- genipin inhibits the reaction [the compound results in increased expression of PSMB8 mRNA] (PMID 22687549)
- Dexamethasone inhibits the reaction [the compound results in decreased expression of PTBP2 mRNA] (PMID 22185406)
- Quercetin inhibits the reaction [the compound results in decreased expression of PTBP2 mRNA] (PMID 22185406)
- tocotrienol, delta inhibits the reaction [the compound results in decreased expression of PTBP2 mRNA] (PMID 22185406)
- PTCH1 protein results in decreased susceptibility to the compound (PMID 21131441)
- Anti-Bacterial Agents inhibits the reaction [PTEN gene mutant form results in increased abundance of the compound] (PMID 27022031)
- PTEN gene mutant form inhibits the reaction [the compound results in increased expression of TNF protein] (PMID 27022031)
- PTEN gene mutant form promotes the reaction [the compound results in increased expression of TNF protein] (PMID 27022031)
- PTEN gene mutant form results in increased abundance of the compound (PMID 27022031)
- 3-methylquercetin inhibits the reaction [the compound results in increased expression of PTGES mRNA] (PMID 21341175)
- AAD-2004 inhibits the reaction [the compound results in increased activity of PTGES protein] (PMID 22537108)
- arvelexin analog inhibits the reaction [the compound results in increased expression of PTGES mRNA] (PMID 25451575)
- arvelexin analog inhibits the reaction [the compound results in increased expression of PTGES protein] (PMID 25451575)
- kaempferol inhibits the reaction [the compound results in increased expression of PTGES mRNA] (PMID 21341175)
- [Selenium deficiency co-treated with parthenolide co-treated with the compound] results in decreased expression of PTGES mRNA (PMID 21669866)
- [Selenium deficiency co-treated with parthenolide co-treated with the compound] results in decreased expression of PTGES protein (PMID 21669866)
- TLR4 gene mutant form inhibits the reaction [the compound results in increased expression of PTGES mRNA] (PMID 23000425)
- cyclohexyl carbamic acid 3'-carbamoylbiphenyl-3-yl ester affects the reaction [the compound results in increased expression of PTGES2 mRNA] (PMID 31121907)
- PF 3845 inhibits the reaction [the compound results in increased expression of PTGES2 mRNA] (PMID 31121907)
- [Quercetin co-treated with the compound] results in increased expression of PTGIS mRNA (PMID 38823456)
- Dexamethasone inhibits the reaction [the compound results in increased expression of PTGS1 protein] (PMID 16880258)
- [Galactosamine co-treated with the compound] results in decreased expression of PTGS1 mRNA (PMID 22107987)
- Indomethacin inhibits the reaction [[Galactosamine co-treated with the compound] results in decreased expression of PTGS1 mRNA] (PMID 22107987)
- nimesulide inhibits the reaction [[Galactosamine co-treated with the compound] results in decreased expression of PTGS1 mRNA] (PMID 22107987)
- PTGS1 protein promotes the reaction [[Zymosan co-treated with the compound] results in increased metabolism of Prostaglandins] (PMID 16787386)
- PTGS1 protein promotes the reaction [[Zymosan co-treated with the compound] results in increased metabolism of Prostaglandins analog] (PMID 16787386)

Compound: Lipopolysaccharides (MeSH D008070)
